Pathway figure: NO production and function in A
Paper: NO contributes to cadmium toxicity in Arabidopsis thaliana by mediating an iron deprivation response. Angélique Besson-Bard, et al. Plant Signal Behav. 2009 Mar;4(3):252-254. PMC2652545, F1

Caption: NO production and function in A. thaliana roots exposed to Cd. (A) NO production. Roots of 3-week-old A. thaliana irt1 and wild type (Wt) seedlings grown on plates were loaded with the NO-sensitive fluorophore diaminofluorescein diacetate (DAF-2DA; 20 µM) in 50 mM Tris-HCl pH 7.5 for 2 h. Then, roots were washed three times with distilled water to wash off excessive fluorophore and incubated for 7 h in the dark with CdSO4 (200 µM). Digital images were captured with a cool charged-coupled device camera controlled with AxioVision software (Zeiss). (B) A hypothetical model depicting the involvement of NO in the plant response to Cd. Cd enters root cells through IRT1 (and most probably through other transporters), a major ferrous iron transporter in A. thaliana. The competition between Cd and iron leads to a reduction of the intracellular iron content and, consequently, favours NO synthesis. NO production might also result from other non-characterized mechanisms. Once produced, NO initiates an iron-starvation pathway promoting the upregulation of the expression of the iron uptake genes IRT1, FRO2 and FIT. In turn, the corresponding proteins synthesised de novo amplify Cd uptake, thus favouring the deleterious effects of Cd including the inhibition of root growth. pm: plasma membrane.
